2,3,5-Trichlorodienelactone (cpd19508) in ModelSEED biochemistry

formula C6Cl3O4, charge -1, mass 242.0; SMILES O=C1O/C(=C(/Cl)C(=O)[O-])C(Cl)=C1Cl; InChIKey DDHLNXMDAUDTBS-ONEGZZNKSA-M

KEGG C18242

Consumed in:
- Cl- + 2,3,5-Trichlorodienelactone => Tetrachloro-cis,cis-muconate (rxn15997, EC 5.5.1.7)
- H2O + 2,3,5-Trichlorodienelactone => H+ + 2,3,5-Trichloromaleylacetate (rxn15998, EC 3.1.1.45)